Potassium Dichromate
Chironomus tentans, Comparative Toxicogenomics Database, MeSH D011192

Potassium Dichromate results in increased expression of mRNA:
- HBA, HBB, HSP70 (PMID 16624371)

Potassium Dichromate results in decreased expression of mRNA:
- HBA, HBB (PMID 16624371)
